Organism: Staphylococcus epidermidis ATCC 12228
Source: RegPrecise 3
Regulator type: RNA regulatory element
Size: 5 genes in 2 operons
Method: comparative genomics reconstruction; positions are relative to the first gene's start codon

Regulated operons:
- ribU. Element: AGGTTTTTTGTTGTT... at -64 (score 113.4). Genes: ribU (SE1174): Substrate-specific component RibU of riboflavin ECF transporter.
- ribD-ribE-ribBA-ribH. Element: TTGAATTATCGACTT... at -151 (score 115.4). Genes: ribD (SE1441): Diaminohydroxyphosphoribosylaminopyrimidine deaminase (EC 3.5.4.26) / 5-amino-6-(5-phosphoribosylamino)uracil reductase (EC 1.1.1.193); ribE (SE1440): Riboflavin synthase alpha chain (EC 2.5.1.9); ribBA (SE1439): 3,4-dihydroxy-2-butanone 4-phosphate synthase / GTP cyclohydrolase II (EC 3.5.4.25); ribH (SE1438): 6,7-dimethyl-8-ribityllumazine synthase (EC 2.5.1.9).

Regulon: FMN regulon
Biological process: Riboflavin biosynthesis
Effector: Flavin mononucleotide
Regulator family: RF00050
Regulog: FMN - Staphylococcaceae
